Drug group: Dosulepin
KEGG drug group DG00940

Class
Neuropsychiatric agent
DG01730  Non-selective monoamine reuptake inhibitor
DG01728  Tricyclic antidepressant
Metabolizing enzyme substrate
DG01644  CYP2D6 substrate

Members
D07872  Dosulepin (INN)
D01546  Dothiepin hydrochloride (USAN); Dosulepin hydrochloride (JAN)  <JP>

Comment
ATC code: N06AA16
